SSRP1 (structure specific recognition protein 1)
Homo sapiens, CollecTRI

Content: signed transcription factor to target gene interactions collected from curated and text-mined resources

Targets with no sign in the literature, counted as activated by default (147):
- CDKL5 (cyclin dependent kinase like 5): ExTRI; PMID 22921766
- GRIN1 (glutamate ionotropic receptor NMDA type subunit 1): ExTRI; PMID 12425938
- CCNB1 (cyclin B1): ExTRI; PMID 17242210
- CREBZF (CREB/ATF bZIP transcription factor): ExTRI; PMID 15171726
- AMY2A (amylase alpha 2A): ExTRI; PMID 15240830
- GTF2F1 (general transcription factor IIF subunit 1): ExTRI; PMID 11709559
- CDKN1C (cyclin dependent kinase inhibitor 1C): ExTRI; PMID 17173074
- ORM1 (orosomucoid 1): ExTRI; PMID 3023939
- TAFAZZIN (tafazzin, phospholipid-lysophospholipid transacylase): ExTRI; PMID 12529404
- TGFBR2 (transforming growth factor beta receptor 2): ExTRI; PMID 19088080
- GHR (growth hormone receptor): ExTRI; PMID 22166977
- C4BPA (complement component 4 binding protein alpha): ExTRI; PMID 7772049
- CD83 (CD83 molecule): ExTRI; PMID 17475848
- PRKCQ (protein kinase C theta): ExTRI; PMID 16264271
- HHEX (hematopoietically expressed homeobox): ExTRI; PMID 15062550
- STAR (steroidogenic acute regulatory protein): ExTRI; PMID 23183170
- NOTCH3 (notch receptor 3): ExTRI; PMID 10433920
- MTF2 (metal response element binding transcription factor 2): ExTRI; PMID 15294861
- FASLG (Fas ligand): ExTRI; PMID 15160330
- ESR1 (estrogen receptor 1): ExTRI; PMID 1406642, 15171726, 19946334, 23810005
- CHD1 (chromodomain helicase DNA binding protein 1): ExTRI; PMID 19625449
- PML (PML nuclear body scaffold): ExTRI; PMID 7808017, 7967725
- CCNE1 (cyclin E1): ExTRI; PMID 16516150
- CDAN1 (codanin 1): ExTRI; PMID 19220793
- MITF (melanocyte inducing transcription factor): ExTRI; PMID 10770922
- MYBL2 (MYB proto-oncogene like 2): ExTRI; PMID 12397079
- ISYNA1 (inositol-3-phosphate synthase 1): ExTRI; PMID 15716495
- CIITA (class II major histocompatibility complex transactivator): ExTRI; PMID 12748124
- FASTK (Fas activated serine/threonine kinase): ExTRI; PMID 16316642
- JAG2 (jagged canonical Notch ligand 2): ExTRI; PMID 21352254
- RRN3 (RNA polymerase I transcription factor RRN3): ExTRI; PMID 23393135
- HBE1 (hemoglobin subunit epsilon 1): GEREDB; PMID 9566881
- BDNF (brain derived neurotrophic factor): ExTRI; PMID 16901909
- TP53 (tumor protein p53): ExTRI; PMID 22498492
- TP63 (tumor protein p63): ExTRI; PMID 12374749
- MMP10 (matrix metallopeptidase 10): ExTRI; PMID 19935709
- SHH (sonic hedgehog signaling molecule): ExTRI; PMID 15294861
- CCND1 (cyclin D1): ExTRI; PMID 20798689
- CLDN7 (claudin 7): ExTRI; PMID 18519685
- TRAF1 (TNF receptor associated factor 1): ExTRI; PMID 10383449
- SLC5A5 (solute carrier family 5 member 5): ExTRI; PMID 14630715
- AGTR2 (angiotensin II receptor type 2): ExTRI; PMID 9221921
- SPP2 (secreted phosphoprotein 2): ExTRI; PMID 10550664
- IGF1 (insulin like growth factor 1): ExTRI; PMID 12612059
- IGF2 (insulin like growth factor 2): ExTRI; PMID 12554791
- CASP1 (caspase 1): ExTRI; PMID 17725714
- ANKRD1 (ankyrin repeat domain 1): ExTRI; PMID 22016770
- CD1A (CD1a molecule): ExTRI; PMID 17082618
- KRAS (KRas proto-oncogene, GTPase): ExTRI; PMID 11773437
- FSHB (follicle stimulating hormone subunit beta): ExTRI; PMID 20357224
- FCER1G (Fc epsilon receptor Ig): ExTRI; PMID 9509417
- IFNA1 (interferon alpha 1): ExTRI; PMID 14978477, 1542667
- MMP9 (matrix metallopeptidase 9): ExTRI; PMID 19376817
- GPRC5A (G protein-coupled receptor class C group 5 member A): ExTRI; PMID 7504177
- EGR3 (early growth response 3): ExTRI; PMID 16901909
- REN (renin): ExTRI; PMID 17785633
- GAST (gastrin): ExTRI; PMID 24363439
- ZFAND2A (zinc finger AN1-type containing 2A): ExTRI; PMID 24619424
- ABCB1 (ATP binding cassette subfamily B member 1): ExTRI; PMID 14527955
- PIK3R1 (phosphoinositide-3-kinase regulatory subunit 1): ExTRI; PMID 12612059
- MMP26 (matrix metallopeptidase 26): ExTRI; PMID 15273280
- PTGS2 (prostaglandin-endoperoxide synthase 2): ExTRI; PMID 11934644
- TNFSF11 (TNF superfamily member 11): ExTRI; PMID 16283360
- NFKBIA (NFKB inhibitor alpha): ExTRI; PMID 15879558
- ENG (endoglin): ExTRI; PMID 11432852
- CYP7A1 (cytochrome P450 family 7 subfamily A member 1): ExTRI; PMID 11518759
- IL2 (interleukin 2): ExTRI; PMID 12783879, 18707018, 7819141
- RHOA (ras homolog family member A): ExTRI; PMID 11773437
- IL21 (interleukin 21): ExTRI; PMID 18209077
- PAK1 (p21 (RAC1) activated kinase 1): ExTRI; PMID 22130069
- CREBBP (CREB binding lysine acetyltransferase): ExTRI; PMID 23613959, 9687513
- ID1 (inhibitor of DNA binding 1): ExTRI; PMID 16123120
- MYB (MYB proto-oncogene, transcription factor): ExTRI; PMID 10815807
- TLR3 (toll like receptor 3): ExTRI; PMID 21994612
- FGFR1 (fibroblast growth factor receptor 1): ExTRI; PMID 21139053
- TNF (tumor necrosis factor): ExTRI; PMID 10722927, 12437983, 16489119, 17725714, 18218727, 8774705
- BCL2L1 (BCL2 like 1): ExTRI; PMID 21980434
- NTRK1 (neurotrophic receptor tyrosine kinase 1): ExTRI; PMID 16901909
- ITGAX (integrin subunit alpha X): ExTRI; PMID 9250811
- MDM2 (MDM2 proto-oncogene): ExTRI; PMID 12374749, 9472631
- GABRA4 (gamma-aminobutyric acid type A receptor subunit alpha4): ExTRI; PMID 16901909
- ALDOB (aldolase, fructose-bisphosphate B): ExTRI; PMID 7843280
- ANKRD2 (ankyrin repeat domain 2): ExTRI; PMID 22016770
- ULK1 (unc-51 like autophagy activating kinase 1): ExTRI; PMID 19745812
- CDKN2A (cyclin dependent kinase inhibitor 2A): ExTRI; PMID 8995628
- CTSG (cathepsin G): ExTRI; PMID 10648798
- IL1B (interleukin 1 beta): ExTRI; PMID 8774705
- FOXA2 (forkhead box A2): ExTRI; PMID 20160041
- TBX2 (T-box transcription factor 2): ExTRI; PMID 10770922
- TNFRSF11A (TNF receptor superfamily member 11a): ExTRI; PMID 16516150
- POR (cytochrome p450 oxidoreductase): ExTRI; PMID 10864447
- SCNN1G (sodium channel epithelial 1 subunit gamma): ExTRI; PMID 22169011
- ALB (albumin): ExTRI; PMID 15226394, 1922023
- BCL2 (BCL2 apoptosis regulator): ExTRI; PMID 12406903
- TGFB1 (transforming growth factor beta 1): ExTRI; PMID 12234285
- VDR (vitamin D receptor): ExTRI; PMID 17121851
- ELAVL1 (ELAV like RNA binding protein 1): ExTRI; PMID 16914445
- PCNA (proliferating cell nuclear antigen): ExTRI; PMID 19745812
- MYOD1 (myogenic differentiation 1): ExTRI; PMID 9588207
- CDKN1A (cyclin dependent kinase inhibitor 1A): ExTRI; PMID 12374749, 15557281, 16410722
- ADAMTS7 (ADAM metallopeptidase with thrombospondin type 1 motif 7): ExTRI; PMID 11934644
- INS (insulin): ExTRI; PMID 10385428, 12437983, 12684063
- PRL (prolactin): ExTRI; PMID 7648371
- IGLL1 (immunoglobulin lambda like polypeptide 1): ExTRI; PMID 12748286
- TG (thyroglobulin): ExTRI; PMID 11773437
- EGR1 (early growth response 1): GEREDB; PMID 17209051
- HES5 (hes family bHLH transcription factor 5): ExTRI; PMID 10433920
- TXNIP (thioredoxin interacting protein): ExTRI; PMID 23803610
- NRP1 (neuropilin 1): ExTRI; PMID 17178835
- ODC1 (ornithine decarboxylase 1): ExTRI; PMID 8637719
- MYC (MYC proto-oncogene, bHLH transcription factor): ExTRI; PMID 22893788
- MRPL41 (mitochondrial ribosomal protein L41): ExTRI; PMID 12374749
- ACHE (acetylcholinesterase (Yt blood group)): ExTRI; PMID 12748286
- NPPA (natriuretic peptide A): ExTRI; PMID 12413399
- CYP19A1 (cytochrome P450 family 19 subfamily A member 1): ExTRI; PMID 15459115
- HMOX1 (heme oxygenase 1): ExTRI; PMID 19481521
- HES1 (hes family bHLH transcription factor 1): ExTRI; PMID 10433920
- CP (ceruloplasmin): ExTRI; PMID 15240830, 15979198
- ROS1 (ROS proto-oncogene 1, receptor tyrosine kinase): ExTRI; PMID 16489119
- VEGFA (vascular endothelial growth factor A): ExTRI; PMID 12612059
- NOS3 (nitric oxide synthase 3): ExTRI; PMID 12684688
- KAT2B (lysine acetyltransferase 2B): ExTRI; PMID 9687513
- CYP11B1 (cytochrome P450 family 11 subfamily B member 1): ExTRI; PMID 22079243
- PDX1 (pancreatic and duodenal homeobox 1): ExTRI; PMID 12437983
- GDF15 (growth differentiation factor 15): ExTRI; PMID 14662774
- RARB (retinoic acid receptor beta): ExTRI; PMID 16713563
- IAPP (islet amyloid polypeptide): ExTRI; PMID 15774940
- FABP6 (fatty acid binding protein 6): ExTRI; PMID 12479580
- IL5 (interleukin 5): ExTRI; PMID 8704176
- LYZ (lysozyme): ExTRI; PMID 8546707
- SOCS3 (suppressor of cytokine signaling 3): ExTRI; PMID 12783879
- MYH14 (myosin heavy chain 14): ExTRI; PMID 16316642
- GAL (galanin and GMAP prepropeptide): ExTRI; PMID 2155159
- NGFR (nerve growth factor receptor): ExTRI; PMID 9588207
- PVR (PVR cell adhesion molecule): ExTRI; PMID 2965007
- IL21R (interleukin 21 receptor): ExTRI; PMID 18209077
- CEL (carboxyl ester lipase): ExTRI; PMID 11877413
- PSEN1 (presenilin 1): ExTRI; PMID 18374905
- TH (tyrosine hydroxylase): ExTRI; PMID 14656206
- WDTC1 (WD and tetratricopeptide repeats 1): ExTRI; PMID 19103157
- APOA5 (apolipoprotein A5): ExTRI; PMID 15317819
- CDKN1B (cyclin dependent kinase inhibitor 1B): ExTRI; PMID 11920194
- TIMP1 (TIMP metallopeptidase inhibitor 1): ExTRI; PMID 11934644
- IL6 (interleukin 6): ExTRI; PMID 15979198, 24532586, 8774705
- PAX7 (paired box 7): ExTRI; PMID 22328527
- MAPK8 (mitogen-activated protein kinase 8): ExTRI; PMID 10383449
- HBEGF (heparin binding EGF like growth factor): ExTRI; PMID 12437983
